Operon: ygdR
Species: Escherichia coli K-12 MG1655
Database: RegulonDB 14.5
Location: 2971271-2971489, forward strand
Promoter sequences: the transcription start is the capital letter

Genes in order:
1. ygdR (b2833): DUF903 domain-containing lipoprotein YgdR

Transcription units:
- ygdR; repressed by Nac. Weak evidence.
